(7Z,10Z,13Z,16Z,19Z)-docosapentaenoate + 2 O2 = (10,17)-dihydroperoxy-(7Z,11Z,13Z,15E,19Z)-docosapentaenoate
Rhea reaction RHEA:51144

Left side:
- (7Z,10Z,13Z,16Z,19Z)-docosapentaenoate: CHEBI:77224; formula C22H33O2, charge -1; SMILES CC/C=C\C/C=C\C/C=C\C/C=C\C/C=C\CCCCCC(=O)[O-]
- 2 x O2 [dioxygen]: CHEBI:15379; formula O2, charge 0; SMILES O=O
Right side:
- (10,17)-dihydroperoxy-(7Z,11Z,13Z,15E,19Z)-docosapentaenoate [(7Z,11Z,13Z,15E,19Z)-10,17-bis(hydroperoxy)docosapentaenoate]: CHEBI:133950; formula C22H33O6, charge -1; SMILES CC/C=C\CC(/C=C/C=C\C=C/C(C/C=C\CCCCCC(=O)[O-])OO)OO
Reaction SMILES (left to right): CC/C=C\C/C=C\C/C=C\C/C=C\C/C=C\CCCCCC(=O)[O-].O=O.O=O>>CC/C=C\CC(/C=C/C=C\C=C/C(C/C=C\CCCCCC(=O)[O-])OO)OO
Status: approved, chemically balanced.

Literature: PMID:19324874
